Diimine (cpd12714) in ModelSEED biochemistry

formula H2N2, charge 0, mass 30.0; SMILES N=N; InChIKey RAABOESOVLLHRU-UHFFFAOYSA-N

Synonyms: diazene; diimide

KEGG C05360; MetaCyc CPD-20009

Formed in:
- 2 H+ + N2 + 2 e- <=> Diimine (rxn06245, EC 1.18.6.1)
- H2O2 + 2 Isoniazid <=> 2 H2O + 2 Diimine + 2 isonicotinate acyl radical (rxn44505)
Consumed in:
- 2 H+ + 2 e- + Diimine <=> Hydrazine (rxn06783, EC 1.18.6.1)